Hydrocortisone
Felis catus, Comparative Toxicogenomics Database, MeSH D006854

Effects on cell and tissue processes:
- [[Fatty Acids, Unsaturated co-treated with High Fructose Corn Syrup] results in increased cortisol biosynthetic process] which results in increased abundance of Hydrocortisone, in Serum (PMID 22144172)
